Dimethylallyltryptophan (cpd03614) in ModelSEED biochemistry

formula C16H20N2O2, charge 0, mass 272.0; SMILES CC(C)=CCc1cccc2[nH]cc(CC([NH3+])C(=O)[O-])c12; InChIKey MZSPRSJAOSKAAT-UHFFFAOYSA-N

Synonyms: 4-Dimethylallyltryptophan

KEGG C06067

Formed in:
- L-Tryptophan + DMAPP => PPi + Dimethylallyltryptophan (rxn02109, EC 2.5.1.34)
- DMAPP + alpha-Amino-beta-(3-indolyl)-propionic acid => PPi + Dimethylallyltryptophan (rxn39371)
Consumed in:
- H+ + Dimethylallyltryptophan => H2O + Elymoclavine (rxn03448)
- Dimethylallyltryptophan <=> Elymoclavine (rxn39482)